RHEA:32763: 3-methyl-D-ornithine--L-lysine ligase

Enzyme classification: EC 6.3.2.59, 3-methyl-D-ornithine--L-lysine ligase
Equation: (3R)-3-methyl-D-ornithine + L-lysine + ATP = (3R)-3-methyl-D-ornithyl-N(6)-L-lysine + ADP + phosphate + H(+)
Left side:
- (3R)-3-methyl-D-ornithine [(3R)-3-methyl-D-ornithine(1+)]: CHEBI:64642; formula C6H15N2O2, charge 1; SMILES C[C@H](CC[NH3+])[C@@H]([NH3+])C(=O)[O-]
- L-lysine [L-lysinium(1+)]: CHEBI:32551; formula C6H15N2O2, charge 1; SMILES [NH3+]CCCC[C@H]([NH3+])C(=O)[O-]
- ATP [ATP(4−)]: CHEBI:30616; formula C10H12N5O13P3, charge -4; SMILES Nc1ncnc2c1ncn2[C@@H]1O[C@H](COP(=O)([O-])OP(=O)([O-])OP(=O)([O-])[O-])[C@@H](O)[C@H]1O
Right side:
- (3R)-3-methyl-D-ornithyl-N(6)-L-lysine [N6-[(3R)-3-methyl-D-ornithyl]-L-lysine(2+)]: CHEBI:64643; formula C12H28N4O3, charge 2; SMILES C[C@H](CC[NH3+])[C@@H]([NH3+])C(=O)NCCCC[C@H]([NH3+])C(=O)[O-]
- ADP [ADP(3−)]: CHEBI:456216; formula C10H12N5O10P2, charge -3; SMILES Nc1ncnc2c1ncn2[C@@H]1O[C@H](COP(=O)([O-])OP(=O)([O-])[O-])[C@@H](O)[C@H]1O
- phosphate [hydrogenphosphate]: CHEBI:43474; formula HO4P, charge -2; SMILES O=P([O-])([O-])O
- H(+) [hydron]: CHEBI:15378; formula H, charge 1; SMILES [H+]
Reaction SMILES (left to right): C[C@H](CC[NH3+])[C@@H]([NH3+])C(=O)[O-].[NH3+]CCCC[C@H]([NH3+])C(=O)[O-].NC1=NC=NC2=C1N=CN2[C@@H]1O[C@H](COP(=O)([O-])OP(=O)([O-])OP(=O)([O-])[O-])[C@@H](O)[C@H]1O>>C[C@H](CC[NH3+])[C@@H]([NH3+])C(=O)NCCCC[C@H]([NH3+])C(=O)[O-].NC1=NC=NC2=C1N=CN2[C@@H]1O[C@H](COP(=O)([O-])OP(=O)([O-])[O-])[C@@H](O)[C@H]1O.O=P([O-])([O-])O.[H+]
Status: approved, chemically balanced.
Cross-references: MetaCyc RXN-13080; KEGG R10011

Enzymes curated in Swiss-Prot (3 proteins, 3 organisms):
- Methanosarcina acetivorans (strain ATCC 35395 / DSM 2834 / JCM 12185 / C2A): pylC, 3-methyl-D-ornithine--L-lysine ligase (Q8TUC0; physiological direction left-to-right; experimental; PMID:21455182)
- Methanosarcina mazei (strain ATCC BAA-159 / DSM 3647 / Goe1 / Go1 / JCM 11833 / OCM 88) (Methanosarcina frisia): pylC, 3-methyl-D-ornithine--L-lysine ligase (Q8PWY3; physiological direction left-to-right; experimental; PMID:21525873)
- Methanosarcina barkeri (strain Fusaro / DSM 804): pylC, 3-methyl-D-ornithine--L-lysine ligase (Q46E79; physiological direction left-to-right; curator inference; PMID:22985965)

Literature: PMID:22095926, PMID:22985965, PMID:21455182, PMID:21525873
